pronephros development enabled by clic5b Drer
GO-CAM causal activity model. Organism: Danio rerio.
Gene products: clic5b

Activities:
1. activity of clic5b [mutant phenotype: PMID 37848494]
   is causally upstream of or within pronephros development [mutant phenotype: PMID 37848494]

2. activity of clic5b [mutant phenotype: PMID 37848494]
   is causally upstream of or within cilium assembly [mutant phenotype: PMID 37848494]